Organism: Homo sapiens
Source: miRTarBase
Content: experimentally tested microRNA to target interactions; genes are those of the organism named

Repressed targets with strong evidence (2):
- HNRNPK (heterogeneous nuclear ribonucleoprotein K): Western blot, Microarray; PMID 18230805
- STAT1 (signal transducer and activator of transcription 1): Luciferase reporter assay, Microarray, qRT-PCR; PMID 28407302

Weak evidence from CLASH, PMID 23622248 (3):
FBXW11, SF3A1, CHD2

Weak evidence from HITS-CLIP, PMID 23824327 (8):
RIF1, ARSK, WIPF2, GPR155, HOXD11, DUSP10, DIS3, SPINDOC

Weak evidence from HITS-CLIP, PMID 27418678 (1):
MBL2

Weak evidence from PAR-CLIP, PMID 22012620 (1):
- QSER1 (glutamine and serine rich 1)

Weak evidence from PAR-CLIP, PMID 26701625 (1):
C1D

Weak evidence from PAR-CLIP, PMID 27292025 (1):
CEP97

microRNA: hsa-miR-450a-5p
